# Tylvalosin tartrate (USAN)
KEGG drug D10034
Also called: Aiviosin [veterinary] (TN)

Properties:
* Formula: C53H87NO19. (C4H6O6)x

Efficacy:
* Antibacterial (veterinary), Protein biosynthesis inhibitor

Targets:
* 50S ribosomal subunit

Pathways of the targets:
* Ribosome (ko03010)

Class:
* Antibacterial
* DG01551  Macrolide antibiotic
* DG01876  16-Membered ring macrolide antibiotic

Classification:
* Drug groups > Antibacterial > DG01551  Macrolide antibiotic > DG01876  16-Membered ring macrolide antibiotic > DG02442  Tylvalosin
* Antimicrobials > Antibacterials > Protein biosynthesis inhibitor > Macrolide

Comment:
* Chemical structure group: DG02442

Cross-references:
* CAS: 63428-13-7
* PubChem: 135626754
* LigandBox: D10034
